microRNA: hsa-miR-129-1-3p
Species: Homo sapiens
Database: miRTarBase
Content: experimentally tested microRNA to target interactions; genes are those of the organism named

Repressed targets with strong evidence (3):
- PDCD2 (programmed cell death 2): Luciferase reporter assay, qRT-PCR, Western blot (site AUAAUACUUGGAAGAAAGGGCUC, AUAAUACAACCAAGAUUCCCGAC); PMID 25111461
- AURKA (aurora kinase A): Immunoprecipitaion, Luciferase reporter assay, qRT-PCR, Western blot; PMID 27793005
- GSK3B (glycogen synthase kinase 3 beta): Luciferase reporter assay; PMID 27050373

Weak evidence from CLASH, PMID 23622248 (1):
CRK

Weak evidence from HITS-CLIP, PMID 19536157 (5):
- FAM193A (family with sequence similarity 193 member A)
- HOXB8 (homeobox B8)
- NLGN2 (neuroligin 2)
- NPTX2 (neuronal pentraxin 2)
- SCD5 (stearoyl-CoA desaturase 5)

Weak evidence from HITS-CLIP, PMID 23313552 (7):
CRTC3 CLIC4 NHSL2 PAK2 KMT2A MICB NUP98

Weak evidence from HITS-CLIP, PMID 23824327 (26):
TRIM27, B3GNT7, OSMR, ZNF442, WNT4, FBXO44, KLRD1, CSE1L, KLB, NDUFAF6, RGS6, KNTC1, GGCX, THBS2, DDR2, GAPVD1, MED28, SNX9, CACFD1, DNAJB5, ARGFX, RRAD, CHCHD7, KCNB1, SEMA6B,
EPHB2

Weak evidence from HITS-CLIP, PMID 27418678 (1):
PRKAR2A

Weak evidence from PAR-CLIP, PMID 20371350 (3):
SLC25A12, PRRG4, SOX4

Weak evidence from PAR-CLIP, PMID 21572407 (7):
- H3-5 (H3.5 histone)
- SRP9 (signal recognition particle 9)
- FAM120AOS (family with sequence similarity 120 member A opposite strand)
- ZNF200 (zinc finger protein 200)
- NPTN (neuroplastin)
- SAE1 (SUMO1 activating enzyme subunit 1)
- PARP1 (poly(ADP-ribose) polymerase 1)

Weak evidence from PAR-CLIP, PMID 22100165 (1):
CERKL

Weak evidence from PAR-CLIP, PMID 23446348 (2):
- NFIC (nuclear factor I C)
- H3-3B (H3.3 histone B)

Weak evidence from PAR-CLIP, PMID 23592263 (1):
PITPNA

Weak evidence from PAR-CLIP, PMID 26701625 (6):
- ALDOA (aldolase, fructose-bisphosphate A)
- NUMBL (NUMB like endocytic adaptor protein)
- DCUN1D3 (defective in cullin neddylation 1 domain containing 3)
- LARP1 (La ribonucleoprotein 1, translational regulator)
- RSPO1 (R-spondin 1)
- PYCR1 (pyrroline-5-carboxylate reductase 1)

Weak evidence from PAR-CLIP, PMID 27292025 (4):
- PDCD4 (programmed cell death 4)
- E2F5 (E2F transcription factor 5)
- DUSP9 (dual specificity phosphatase 9)
- ZNF648 (zinc finger protein 648)
